ERGIC3
Organism: Homo sapiens
Identifier: Q9Y282
Protein name: Endoplasmic reticulum-Golgi intermediate compartment protein 3

Regulation collected from pathway and interaction resources:
ERGIC1 (Endoplasmic reticulum-Golgi intermediate compartment protein 1) activates ERGIC3 [BioGRID, HPRD, IntAct, Lit-BM-17, SIGNOR, SPIKE; PMID 15308636, 31142615, 17145710]
Binding partners, no direction known: APOL2 [HINT, HuRI; PMID 36949045]; ATP6V0C [HINT, HuRI; PMID 36949045]; MARCHF2 [HINT, HuRI, IntAct; PMID 31142615, 32296183]; SFXN5 [HINT, HuRI, IntAct; PMID 33961781, 32296183]; SYNGR1 [HINT, HuRI; PMID 33961781]; VAMP5 [HINT, HuRI, IntAct; PMID 33961781, 36949045, 32296183]; VMP1 [HINT, HuRI, IntAct; PMID 33961781, 32296183]; ZFPL1 [HINT, HuRI, IntAct; PMID 33961781, 32296183]

Intercellular roles and location: intracellular, transmembrane